Organism: Homo sapiens
Source: HGNC, mainclass

Members (7):
AP3B1, AP3B2, AP3D1, AP3M1, AP3M2, AP3S1, AP3S2

Category: Adaptor related protein complex 3